Participants:
- chenodeoxycholate: CHEBI:36234; formula C24H39O4, charge -1; SMILES C[C@H](CCC(=O)[O-])[C@H]1CC[C@H]2[C@@H]3[C@H](O)C[C@@H]4C[C@H](O)CC[C@]4(C)[C@H]3CC[C@]12C
- 3'-phosphoadenylyl sulfate [3'-phosphonato-5'-adenylyl sulfate(4−)]: CHEBI:58339; formula C10H11N5O13P2S, charge -4; SMILES Nc1ncnc2c1ncn2[C@@H]1O[C@H](COP(=O)([O-])OS(=O)(=O)[O-])[C@@H](OP(=O)([O-])[O-])[C@H]1O
- chenodeoxycholate 7-sulfate [chenodeoxycholate 7-sulfate(2−)]: CHEBI:172395; formula C24H38O7S, charge -2; SMILES C[C@H](CCC(=O)[O-])[C@H]1CC[C@H]2[C@@H]3[C@H](OS(=O)(=O)[O-])C[C@@H]4C[C@H](O)CC[C@]4(C)[C@H]3CC[C@]12C
- adenosine 3',5'-bisphosphate [adenosine 3',5'-bismonophosphate(4−)]: CHEBI:58343; formula C10H11N5O10P2, charge -4; SMILES Nc1ncnc2c1ncn2[C@@H]1O[C@H](COP(=O)([O-])[O-])[C@@H](OP(=O)([O-])[O-])[C@H]1O
- H(+) [hydron]: CHEBI:15378; formula H, charge 1; SMILES [H+]
Reaction SMILES (left to right): [H][C@@]12C[C@H](O)CC[C@]1(C)[C@@]1([H])CC[C@@]3(C)[C@@]([H])(CC[C@]3([H])[C@H](C)CCC(=O)[O-])[C@]1([H])[C@H](O)C2.NC1=NC=NC2=C1N=CN2[C@@H]1O[C@H](COP(=O)([O-])OS(=O)(=O)[O-])[C@@H](OP(=O)([O-])[O-])[C@H]1O>>[H][C@@]12C[C@H](O)CC[C@]1(C)[C@@]1([H])CC[C@@]3(C)[C@@]([H])(CC[C@]3([H])[C@H](C)CCC(=O)[O-])[C@]1([H])[C@H](OS(=O)(=O)[O-])C2.NC1=NC=NC2=C1N=CN2[C@@H]1O[C@H](COP(=O)([O-])[O-])[C@@H](OP(=O)([O-])[O-])[C@H]1O.[H+]
Status: approved, chemically balanced.

Enzymes curated in Swiss-Prot (1 proteins, 1 organisms):
- Mus musculus (Mouse): Sult2a8, Sulfotransferase 2A8 (Q8BGL3; physiological direction left-to-right; experimental; PMID:28442498, PMID:29685090)

Literature: PMID:29685090, PMID:28442498

These participants make up RHEA:67564: chenodeoxycholate + 3'-phosphoadenylyl sulfate = chenodeoxycholate 7-sulfate + adenosine 3',5'-bisphosphate + H(+)
